MNXR106334: reduced ferredoxin:dinitrogen oxidoreductase (ATP-hydrolysing)

Reaction: a reduced ferredoxin [iron-sulfur] cluster (MNXM169) + 2 ATP (MNXM3) + 2 H2O (WATER) = an oxidized ferredoxin [iron-sulfur] cluster (MNXM178) + 2 ADP (MNXM40333) + e(-) (MNXM861) + 2 phosphate (MNXM9)
Not balanced or not checked.
EC numbers: 1.18.6.1 (nitrogenase)

The same reaction in each source database:
- KEGG R00002 (reduced ferredoxin:dinitrogen oxidoreductase (ATP-hydrolysing)): 16 ATP + 16 H2O + 8 Reduced ferredoxin <=> 8 e- + 16 Orthophosphate + 16 ADP + 8 Oxidized ferredoxin
- ModelSEED rxn11947 (Reduced ferredoxin:dinitrogen oxidoreductase (ATP-hydrolysing); R00002): 16 H2O + 16 ATP + 8 Reducedferredoxin = 16 ADP + 16 Phosphate + 16 H+ + 8 Oxidizedferredoxin + 8 e-
